Text mining of the figure suggests these Homo sapiens genes: EGF, SEA, EGFR, MUC3A

Caption: Schematic model proposed for the role of MUC3A inducing PD-L1 and reducing TKI effects in EGFR-mutant NSCLC. MUC3A induced PD-L1 via PI3K/AKT and MAPK pathway. MEK and PI3K inhibitors (trametinib and pictilisib) blocked EGF-induced PD-L1 expression. TKIs (AZD-9291) inhibited the cell proliferation.
Paper: MUC3A induces PD-L1 and reduces tyrosine kinase inhibitors effects in EGFR-mutant non-small cell lung cancer. Yuan Luo, et al. Int J Biol Sci. 2021;17(7):1671-1681. PMC8120466, F6
Pathway figure: MUC3A induces PD-L1 and reduces tyrosine kinase inhibitors effects in EGFR-mutant non-small cell lung cancer
